ribonuclease T (rnt, PA3528)

Organism: Pseudomonas aeruginosa PAO1
Location: Cytoplasmic
General function: DNA metabolic process, RNA metabolic process, RNA processing
Specific function: exoribonuclease activity, nucleic acid binding, exonuclease activity, ribonuclease activity

Reactions:
RNase G degradation substrate mRNA + H2O => 2 a single-stranded RNA
a polycistronic tRNA precursor + H2O => a tRNA precursor with a 5' extension and a long 3' trailer + a partially processed polycistronic tRNA precursor
9S rRNA + 2 H2O => 5S rRNA + 2 a single-stranded RNA
RNase E degradation substrate mRNA + n H2O => n a single-stranded RNA
RNase E mRNA processing substrate + n H2O => RNase E processing product mRNA + n a single-stranded RNA
a tRNA precursor with a 5' extension + H2O => an uncharged tRNA + a single-stranded RNA
Water => Nucleoside-Monophosphates
a polycistronic tRNA precursor + H2O => a tRNA precursor with a 5' extension and a short 3' extension + a partially processed polycistronic tRNA precursor
Water => 3-Prime-Ribonucleoside-Monophosphates + 3-phosphooligonucleotides

Gene Ontology:
Function: exoribonuclease activity; nucleic acid binding; exonuclease activity; ribonuclease activity
Process: DNA metabolic process; RNA metabolic process; RNA processing